Organism: Escherichia coli K-12
Cofactors: Zinc
EC: 2.1.1.222; 2.1.1.64
Copies in the complex: 2

Reactions catalysed:
2-Octaprenyl-6-hydroxyphenol + S-Adenosylmethionine => Hydrogen Ion + S-Adenosylhomocysteine + 2-methoxy-6-(all-trans-octaprenyl)phenol
3-demethylubiquinol-8 + S-Adenosylmethionine => Hydrogen Ion + S-Adenosylhomocysteine + Ubiquinol-8
2-Octaprenyl-3-methyl-5-hydroxy-6-methoxy-1,4-benzoquinol + S-Adenosylmethionine => S-Adenosylhomocysteine + Ubiquinol-8 + Hydrogen Ion

Function:
Involved in 2-polyprenyl-6-methoxy-1,4-benzoquinone methyltransferase activity. S-adenosyl-L-methionine + 3- demethylubiquinone-9 = S-adenosyl-L-homocysteine + ubiquinone-9.

Enzyme or complex: bifunctional 3-demethylubiquinone-8 3-O-methyltransferase and 2-octaprenyl-6-hydroxyphenol methylase (3-demethylubiquinone-9 3-methyltransferase, ubiG, UniProt P17993)